magnesium-protoporphyrin IX monomethyl ester (oxidative) cyclase
KEGG ortholog K04035
Symbol: acsF, chlE
EC: 1.14.13.81

## Reactions catalysed
* Magnesium protoporphyrin monomethyl ester + NADPH + H+ + Oxygen <=> 13(1)-Hydroxy-magnesium-protoporphyrin IX 13-monomethyl ester + NADP+ + H2O (R06265)
* 13(1)-Hydroxy-magnesium-protoporphyrin IX 13-monomethyl ester + NADPH + H+ + Oxygen <=> 13(1)-Oxo-magnesium-protoporphyrin IX 13-monomethyl ester + NADP+ + 2 H2O (R06266)
* 13(1)-Oxo-magnesium-protoporphyrin IX 13-monomethyl ester + NADPH + H+ + Oxygen <=> Divinylprotochlorophyllide + NADP+ + 2 H2O (R06267)
* Magnesium protoporphyrin monomethyl ester + 3 NADPH + 3 H+ + 3 Oxygen <=> Divinylprotochlorophyllide + 3 NADP+ + 5 H2O (R10068)

## Pathways
* Porphyrin metabolism (map00860)
* Metabolic pathways (map01100)
* Biosynthesis of secondary metabolites (map01110)

## Functional classification
* Enzymes > 1. Oxidoreductases > 1.14  Acting on paired donors, with incorporation or reduction of molecular oxygen > 1.14.13  With NADH or NADPH as one donor, and incorporation of one atom of oxygen into the other donor > 1.14.13.81  magnesium-protoporphyrin IX monomethyl ester (oxidative) cyclase

## Genes in model organisms
* Arabidopsis thaliana (thale cress): CRD1
* Oryza sativa japonica (Japanese rice): 4326901
* Synechocystis sp. PCC 6803: sll1214, AT103

## Cross-references
* COG: COG1032
* GO: 0048529

## References
* Tottey S et al. Arabidopsis CHL27, located in both envelope and thylakoid membranes, is required for the synthesis of protochlorophyllide. Proc Natl Acad Sci U S A 100:16119-24 (2003) doi:10.1073/pnas.2136793100
